Reaction: propanoate + Reduced 3-acetylpyridine-adenine dinucleotide = 3-Acetylpyridine-adenine dinucleotide + propanal + H2O
Not balanced or not checked.
Compounds:
- propanoate (MNXM1094052; chebi:17272), C3H5O2, charge -1, SMILES CCC(=O)[O-]
- Reduced 3-acetylpyridine-adenine dinucleotide (MNXM727847; sabiorkM:21383)
- 3-Acetylpyridine-adenine dinucleotide (MNXM728473; sabiorkM:21363), C22H29N6O14P2, charge 1, SMILES CC(=O)C1=C[N+](C2OC(COP(=O)(O)OP(=O)(O)OCC3OC(N4C=NC5=C(N)N=CN=C54)C(O)C3O)C(O)C2O)=CC=C1
- propanal (MNXM821; chebi:17153), C3H6O, charge 0, SMILES CCC=O
- H2O (WATER; mnx:WATER), H2O, charge 0, SMILES [H]O[H]

The same reaction in each source database:
- SABIO-RK: H2O + Propanal + 3-Acetylpyridine-adenine dinucleotide = H+ + Propanoate + Reduced 3-acetylpyridine-adenine dinucleotide

Names: aldehyde dehydrogenase (NAD(+)); aldehyde dehydrogenase [NAD(P)(+)]
EC numbers: 1.2.1.3 (aldehyde dehydrogenase (NAD(+))); 1.2.1.5 (aldehyde dehydrogenase [NAD(P)(+)])
Source identifiers: SABIO-RK 10341
MetaNetX MNXR129631
